# GDF11
Type: protein
Organism: Homo sapiens
Identifier: O95390
Protein name: Growth/differentiation factor 11

Curated causal relations that act on it:
- FST (Follistatin) down-regulates the activity of GDF11 by binding.
  Evidence (PMID 24627466; Mus musculus): Follistatin (FST) is a member of the tissue growth factor β family and is a secreted glycoprotein that antagonizes many members of the family, including activin A, growth differentiation factor 11, and myostatin.  FST315-ΔHBS-Fc induced improvements in muscle repair after injury/atrophy by modulating the early inflammatory phase allowing for increased macrophage density, and Pax7-positive cells leading to an accelerated restoration of myofibers and muscle function.